Organism: Pseudomonas entomophila L48
Source: RegPrecise 3
Regulator type: RNA regulatory element
Size: 2 genes in 1 operons
Method: comparative genomics reconstruction; positions are relative to the first gene's start codon

Regulated operons:
Operon thiC-cytX
  Element: CATGTTCTTGTCGGG... at -266 (score 83.3)
  thiC (PSEEN4977): Thiamin biosynthesis protein ThiC
  cytX (PSEEN4976): Predicted hydroxymethylpyrimidine transporter CytX

Regulon: TPP regulon
Biological process: Thiamine biosynthesis
Effector: Thiamine pyrophosphate
Regulator family: RF00059
Regulog: TPP - Pseudomonadaceae
